AMFR
Organism: Homo sapiens
Identifier: Q9UKV5
Protein name: E3 ubiquitin-protein ligase AMFR

Regulation collected from pathway and interaction resources:
GPI (Glucose-6-phosphate isomerase) activates AMFR [CellTalkDB, EMBRACE, Fantom5, HPMR, HPRD, ICELLNET, Ramilowski2015, SIGNOR, Wang, connectomeDB2020, iTALK; PMID 1252736016563430, 12527360, 16563432, 17]
BIRC6+RPS27A complex activates AMFR [SIGNOR; PMID 34199813]
BIRC6+UBA52 complex activates AMFR [SIGNOR; PMID 34199813]
BIRC6+UBB complex activates AMFR [SIGNOR; PMID 34199813]
BIRC6+UBC complex activates AMFR [SIGNOR; PMID 34199813]
CDK5 (Cyclin-dependent kinase 5) inhibits AMFR [PhosphoSite, REACH, SIGNOR, Sparser; PMID 28528366]
RPS27A+UBE2A complex activates AMFR [SIGNOR; PMID 34199813]
RPS27A+UBE2B complex activates AMFR [SIGNOR; PMID 34199813]
RPS27A+UBE2C complex activates AMFR [SIGNOR; PMID 34199813]
RPS27A+UBE2D1 complex activates AMFR [SIGNOR; PMID 34199813]
RPS27A+UBE2D2 complex activates AMFR [SIGNOR; PMID 34199813]
RPS27A+UBE2D3 complex activates AMFR [SIGNOR; PMID 34199813]
RPS27A+UBE2D4 complex activates AMFR [SIGNOR; PMID 34199813]
RPS27A+UBE2E1 complex activates AMFR [SIGNOR; PMID 34199813]
RPS27A+UBE2E2 complex activates AMFR [SIGNOR; PMID 34199813]
RPS27A+UBE2E3 complex activates AMFR [SIGNOR; PMID 34199813]
RPS27A+UBE2G1 complex activates AMFR [SIGNOR; PMID 34199813]
RPS27A+UBE2G2 complex activates AMFR [SIGNOR; PMID 34199813]
RPS27A+UBE2H complex activates AMFR [SIGNOR; PMID 34199813]
RPS27A+UBE2I complex activates AMFR [SIGNOR; PMID 34199813]
RPS27A+UBE2J1 complex activates AMFR [SIGNOR; PMID 34199813]
RPS27A+UBE2J2 complex activates AMFR [SIGNOR; PMID 34199813]
RPS27A+UBE2K complex activates AMFR [SIGNOR; PMID 34199813]
RPS27A+UBE2L3 complex activates AMFR [SIGNOR; PMID 34199813]
RPS27A+UBE2L5 complex activates AMFR [SIGNOR; PMID 34199813]
RPS27A+UBE2L6 complex activates AMFR [SIGNOR; PMID 34199813]
RPS27A+UBE2M complex activates AMFR [SIGNOR; PMID 34199813]
RPS27A+UBE2N complex activates AMFR [SIGNOR; PMID 34199813]
RPS27A+UBE2NL complex activates AMFR [SIGNOR; PMID 34199813]
RPS27A+UBE2Q1 complex activates AMFR [SIGNOR; PMID 34199813]
RPS27A+UBE2Q2 complex activates AMFR [SIGNOR; PMID 34199813]
RPS27A+UBE2R2 complex activates AMFR [SIGNOR; PMID 34199813]
RPS27A+UBE2S complex activates AMFR [SIGNOR; PMID 34199813]
RPS27A+UBE2T complex activates AMFR [SIGNOR; PMID 34199813]
RPS27A+UBE2U complex activates AMFR [SIGNOR; PMID 34199813]
RPS27A+UBE2V1 complex activates AMFR [SIGNOR; PMID 34199813]
RPS27A+UBE2V2 complex activates AMFR [SIGNOR; PMID 34199813]
RPS27A+UBE2W complex activates AMFR [SIGNOR; PMID 34199813]
RPS27A+UBE2Z complex activates AMFR [SIGNOR; PMID 34199813]
TRIM25 (E3 ubiquitin/ISG15 ligase TRIM25) inhibits AMFR [SIGNOR; PMID 24810856]
UBA52+UBE2A complex activates AMFR [SIGNOR; PMID 34199813]
UBA52+UBE2B complex activates AMFR [SIGNOR; PMID 34199813]
UBA52+UBE2C complex activates AMFR [SIGNOR; PMID 34199813]
UBA52+UBE2D1 complex activates AMFR [SIGNOR; PMID 34199813]
UBA52+UBE2D2 complex activates AMFR [SIGNOR; PMID 34199813]
UBA52+UBE2D3 complex activates AMFR [SIGNOR; PMID 34199813]
UBA52+UBE2D4 complex activates AMFR [SIGNOR; PMID 34199813]
UBA52+UBE2E1 complex activates AMFR [SIGNOR; PMID 34199813]
UBA52+UBE2E2 complex activates AMFR [SIGNOR; PMID 34199813]
UBA52+UBE2E3 complex activates AMFR [SIGNOR; PMID 34199813]
UBA52+UBE2G1 complex activates AMFR [SIGNOR; PMID 34199813]
UBA52+UBE2G2 complex activates AMFR [SIGNOR; PMID 34199813]
UBA52+UBE2H complex activates AMFR [SIGNOR; PMID 34199813]
UBA52+UBE2I complex activates AMFR [SIGNOR; PMID 34199813]
UBA52+UBE2J1 complex activates AMFR [SIGNOR; PMID 34199813]
UBA52+UBE2J2 complex activates AMFR [SIGNOR; PMID 34199813]
UBA52+UBE2K complex activates AMFR [SIGNOR; PMID 34199813]
UBA52+UBE2L3 complex activates AMFR [SIGNOR; PMID 34199813]
UBA52+UBE2L5 complex activates AMFR [SIGNOR; PMID 34199813]
UBA52+UBE2L6 complex activates AMFR [SIGNOR; PMID 34199813]
UBA52+UBE2M complex activates AMFR [SIGNOR; PMID 34199813]
UBA52+UBE2N complex activates AMFR [SIGNOR; PMID 34199813]
UBA52+UBE2NL complex activates AMFR [SIGNOR; PMID 34199813]
UBA52+UBE2Q1 complex activates AMFR [SIGNOR; PMID 34199813]
UBA52+UBE2Q2 complex activates AMFR [SIGNOR; PMID 34199813]
UBA52+UBE2R2 complex activates AMFR [SIGNOR; PMID 34199813]
UBA52+UBE2S complex activates AMFR [SIGNOR; PMID 34199813]
UBA52+UBE2T complex activates AMFR [SIGNOR; PMID 34199813]
UBA52+UBE2U complex activates AMFR [SIGNOR; PMID 34199813]
UBA52+UBE2V1 complex activates AMFR [SIGNOR; PMID 34199813]
UBA52+UBE2V2 complex activates AMFR [SIGNOR; PMID 34199813]
UBA52+UBE2W complex activates AMFR [SIGNOR; PMID 34199813]
UBA52+UBE2Z complex activates AMFR [SIGNOR; PMID 34199813]
UBB+UBE2A complex activates AMFR [SIGNOR; PMID 34199813]
UBB+UBE2B complex activates AMFR [SIGNOR; PMID 34199813]
UBB+UBE2C complex activates AMFR [SIGNOR; PMID 34199813]
UBB+UBE2D1 complex activates AMFR [SIGNOR; PMID 34199813]
UBB+UBE2D2 complex activates AMFR [SIGNOR; PMID 34199813]
UBB+UBE2D3 complex activates AMFR [SIGNOR; PMID 34199813]
UBB+UBE2D4 complex activates AMFR [SIGNOR; PMID 34199813]
UBB+UBE2E1 complex activates AMFR [SIGNOR; PMID 34199813]
UBB+UBE2E2 complex activates AMFR [SIGNOR; PMID 34199813]
UBB+UBE2E3 complex activates AMFR [SIGNOR; PMID 34199813]
UBB+UBE2G1 complex activates AMFR [SIGNOR; PMID 34199813]
UBB+UBE2G2 complex activates AMFR [SIGNOR; PMID 34199813]
UBB+UBE2H complex activates AMFR [SIGNOR; PMID 34199813]
UBB+UBE2I complex activates AMFR [SIGNOR; PMID 34199813]
UBB+UBE2J1 complex activates AMFR [SIGNOR; PMID 34199813]
UBB+UBE2J2 complex activates AMFR [SIGNOR; PMID 34199813]
UBB+UBE2K complex activates AMFR [SIGNOR; PMID 34199813]
UBB+UBE2L3 complex activates AMFR [SIGNOR; PMID 34199813]
UBB+UBE2L5 complex activates AMFR [SIGNOR; PMID 34199813]
UBB+UBE2L6 complex activates AMFR [SIGNOR; PMID 34199813]
UBB+UBE2M complex activates AMFR [SIGNOR; PMID 34199813]
UBB+UBE2N complex activates AMFR [SIGNOR; PMID 34199813]
UBB+UBE2NL complex activates AMFR [SIGNOR; PMID 34199813]
UBB+UBE2Q1 complex activates AMFR [SIGNOR; PMID 34199813]
UBB+UBE2Q2 complex activates AMFR [SIGNOR; PMID 34199813]
UBB+UBE2R2 complex activates AMFR [SIGNOR; PMID 34199813]
UBB+UBE2S complex activates AMFR [SIGNOR; PMID 34199813]
UBB+UBE2T complex activates AMFR [SIGNOR; PMID 34199813]
UBB+UBE2U complex activates AMFR [SIGNOR; PMID 34199813]
UBB+UBE2V1 complex activates AMFR [SIGNOR; PMID 34199813]
UBB+UBE2V2 complex activates AMFR [SIGNOR; PMID 34199813]
UBB+UBE2W complex activates AMFR [SIGNOR; PMID 34199813]
UBB+UBE2Z complex activates AMFR [SIGNOR; PMID 34199813]
UBC+UBE2A complex activates AMFR [SIGNOR; PMID 34199813]
UBC+UBE2B complex activates AMFR [SIGNOR; PMID 34199813]
UBC+UBE2C complex activates AMFR [SIGNOR; PMID 34199813]
UBC+UBE2D1 complex activates AMFR [SIGNOR; PMID 34199813]
UBC+UBE2D2 complex activates AMFR [SIGNOR; PMID 34199813]
UBC+UBE2D3 complex activates AMFR [SIGNOR; PMID 34199813]
UBC+UBE2D4 complex activates AMFR [SIGNOR; PMID 34199813]
UBC+UBE2E1 complex activates AMFR [SIGNOR; PMID 34199813]
UBC+UBE2E2 complex activates AMFR [SIGNOR; PMID 34199813]
UBC+UBE2E3 complex activates AMFR [SIGNOR; PMID 34199813]
UBC+UBE2G1 complex activates AMFR [SIGNOR; PMID 34199813]
UBC+UBE2G2 complex activates AMFR [SIGNOR; PMID 34199813]
UBC+UBE2H complex activates AMFR [SIGNOR; PMID 34199813]
UBC+UBE2I complex activates AMFR [SIGNOR; PMID 34199813]
UBC+UBE2J1 complex activates AMFR [SIGNOR; PMID 34199813]
UBC+UBE2J2 complex activates AMFR [SIGNOR; PMID 34199813]
UBC+UBE2K complex activates AMFR [SIGNOR; PMID 34199813]
UBC+UBE2L3 complex activates AMFR [SIGNOR; PMID 34199813]
UBC+UBE2L5 complex activates AMFR [SIGNOR; PMID 34199813]
UBC+UBE2L6 complex activates AMFR [SIGNOR; PMID 34199813]
UBC+UBE2M complex activates AMFR [SIGNOR; PMID 34199813]
UBC+UBE2N complex activates AMFR [SIGNOR; PMID 34199813]
UBC+UBE2NL complex activates AMFR [SIGNOR; PMID 34199813]
UBC+UBE2Q1 complex activates AMFR [SIGNOR; PMID 34199813]
UBC+UBE2Q2 complex activates AMFR [SIGNOR; PMID 34199813]
UBC+UBE2R2 complex activates AMFR [SIGNOR; PMID 34199813]
UBC+UBE2S complex activates AMFR [SIGNOR; PMID 34199813]
UBC+UBE2T complex activates AMFR [SIGNOR; PMID 34199813]
UBC+UBE2U complex activates AMFR [SIGNOR; PMID 34199813]
UBC+UBE2V1 complex activates AMFR [SIGNOR; PMID 34199813]
UBC+UBE2V2 complex activates AMFR [SIGNOR; PMID 34199813]
UBC+UBE2W complex activates AMFR [SIGNOR; PMID 34199813]
UBC+UBE2Z complex activates AMFR [SIGNOR; PMID 34199813]
UFD1 (Ubiquitin recognition factor in ER-associated degradation protein 1) activates AMFR [SIGNOR; PMID 17681147]
FOXP3 (Forkhead box protein P3) regulates transcription of AMFR [HTRIdb; PMID 20554955]
hsa-miR-376a* targets the mRNA of AMFR [miRTarBase; PMID 23093778]
Phosphorylation at Ser516 by CDK5 [PhosphoSite, REACH, SIGNOR, Sparser; PMID 28528366]
Binding partners, no direction known: AMFR [DIP, HINT, IntAct, Lit-BM-17; PMID 17310145, 19223579, 11724934, 23942235, 24810856]; BAG6 [HINT, Lit-BM-17; PMID 21636303, 23246001, 24424410, 26424800]; ERLIN2 [HINT, IntAct; PMID 21343306, 22119785]; HERPUD1 [BioGRID, DIP, HINT; PMID 17310145, 19223579, 21965653, 24366945, 24496447, 25409783]; UBA52 [DIP, HINT; PMID 16407162, 23123110]; UBC [DIP, HINT, Lit-BM-17; PMID 16407162, 23123110, 12847084, 15331598, 16868077, 18216283, 20126661, 23246001, 25409783, 31699778, 11724934, 21343306]; UBE2D1 [HINT, Lit-BM-17, SPIKE; PMID 24810856, 36593296, 19549727, 19690564]; UBE2D2 [HINT, HPRD, Lit-BM-17, SPIKE; PMID 11724934, 29643511, 31061093, 19549727, 19690564]; UBE2D3 [Lit-BM-17, SPIKE; PMID 19549727, 19690564]; UBE2D4 [Lit-BM-17, SPIKE; PMID 19549727, 19690564]; UBE2G1 [BioGRID, HINT, Lit-BM-17; PMID 19560420, 12847084, 19661182, 21209460, 22101235, 25451919, 31061093]; UBE2G2 [BioGRID, HINT, HPRD, IntAct, Lit-BM-17, SPIKE; PMID 28434917, 32333192, 16407162, 17353931, 18216283, 19223579, 19560420, 22119785, 23942235, 24366945, 24424410, 24496447, 25409783, 28884161, 11724934, 17310145, 17681147, 21636303, 23223569, 17145710]

Intercellular roles and location: adhesion, cell adhesion, cell surface, extracellular, intracellular, plasma membrane, plasma membrane transmembrane, transmembrane